Organism: Pelobacter propionicus (strain DSM 2379 / NBRC 103807 / OttBd1)

Sub-pathway: D-glyceraldehyde 3-phosphate and beta-D-fructose 6-phosphate from D-ribose 5-phosphate and D-xylulose 5-phosphate (non-oxidative stage)
Step 2 of 3: Transaldolase, gene tal (Ppro_0294), UniProt A1AKQ8, EC 2.2.1.2
  D-sedoheptulose 7-phosphate + D-glyceraldehyde 3-phosphate = D-erythrose 4-phosphate + beta-D-fructose 6-phosphate [RHEA:17053]
  Location: Cytoplasm
  Evidence for the pathway: by sequence model

Pathway: pentose phosphate pathway (carbohydrate degradation) in Pelobacter propionicus (strain DSM 2379 / NBRC 103807 / OttBd1).
